Olfr937 (MGI:MGI:3030771)
Organism: Mus musculus
Type: Gene Ontology causal activity model

Annotated activities:
- Or8g23 acts causally upstream of or within sensory perception of smell [sequence alignment: PMID 14611657]
- Or8g23 acts causally upstream of or within G protein-coupled receptor signaling pathway [sequence alignment: PMID 14611657]
- Or8g23 has olfactory receptor activity [sequence alignment: PMID 14611657]
Other statements:
- Or8g23 (located in membrane) [sequence alignment: PMID 14611657]